Target: GRB10
Organism: Homo sapiens
Identifier: Q13322
Protein name: Growth factor receptor-bound protein 10

Regulation collected from pathway and interaction resources:
INSR (Insulin receptor) activates GRB10 [BioGRID, CA1, Cui2007, DOMINO, HINT, HPRD, InnateDB, Lit-BM-17, PhosphoPoint, SPIKE, Wang; PMID 15664450, 9006901, 12783867, 9506989, 12493740, 12551896, 19648926, 7479769, 8621530, 9369444, 10871840]
IGF1R (Insulin-like growth factor 1 receptor) activates GRB10 [CA1, Cui2007, DOMINO, HINT, HPRD, Lit-BM-17, PhosphoPoint, SPIKE, Wang; PMID 8776723, 9506989, 8621530, 8764099, 9369444, 12697834, 19165858]
EGFR (Epidermal growth factor receptor) acts on GRB10 [DOMINO, HINT, HPRD, IntAct, Lit-BM-17, NetPath, PhosphoPoint, SPIKE, Wang; PMID 9506989, 24658140, 25402006, 9006901, 31980649]
MAPK1 (Mitogen-activated protein kinase 1) activates GRB10 [HPRD, HPRD-phos, PhosphoNetworks, PhosphoPoint, PhosphoSite, SIGNOR, dbPTM, iPTMnet, phosphoELM; PMID 15952796, 18669648, 20068231, 18220336]
RET (Proto-oncogene tyrosine-protein kinase receptor Ret) activates GRB10 [HINT, HPRD, Lit-BM-17, PhosphoPoint, SIGNOR, SignaLink3; PMID 28794017, 7665556, 8631863, 23331499]
GIGYF2 (GRB10-interacting GYF protein 2) activates GRB10 [HINT, HPRD, SIGNOR; PMID 12771153, 16037382, 20670374]
MAPK3 (Mitogen-activated protein kinase 3) activates GRB10 [HPRD, PhosphoNetworks, PhosphoSite, SIGNOR, dbPTM, iPTMnet, phosphoELM; PMID 15952796, 18220336, 18669648]
MTOR (Serine/threonine-protein kinase mTOR) activates GRB10 [HPRD, KEGG, PhosphoSite, REACH, SIGNOR, Sparser, dbPTM, iPTMnet, phosphoELM; PMID 15952796, 21659605, 21659604]
AKT1 (RAC-alpha serine/threonine-protein kinase) acts on GRB10 [HPRD, InnateDB, NetPath, PhosphoPoint, iPTMnet; PMID 11809791, 15722337]
EPHB1 (Ephrin type-B receptor 1) acts on GRB10 [HPRD, Lit-BM-17, PhosphoPoint, SPIKE; PMID 8798570, 17145710]
FYN (Tyrosine-protein kinase Fyn) inhibits (majority of sources) or activates GRB10 [HPRD, HPRD-phos, PhosphoPoint, PhosphoSite, SIGNOR, SPIKE, Wang, iPTMnet, phosphoELM; PMID 10871840, 16713569]
RAF1 (RAF proto-oncogene serine/threonine-protein kinase) acts on GRB10 [HINT, HPRD, InnateDB, Lit-BM-17, PhosphoPoint; PMID 10585452, 9553107]
SRC (Proto-oncogene tyrosine-protein kinase Src) inhibits (majority of sources) or activates GRB10 [HINT, HPRD, PhosphoPoint, PhosphoSite, SIGNOR, Wang, iPTMnet, phosphoELM; PMID 10871840, 33961781]
AKT1S1+DEPTOR+MLST8+MTOR+RPTOR complex activates GRB10 [SIGNOR; PMID 21659604]
BCR (Breakpoint cluster region protein) acts on GRB10 [HPRD, PhosphoPoint, Wang; PMID 9747873]
FLT3 (Receptor-type tyrosine-protein kinase FLT3) activates GRB10 [SIGNOR; PMID 23246379]
INS (Insulin) acts on GRB10 [REACH, Sparser, Wang; PMID 31794259]
JAK2 (Tyrosine-protein kinase JAK2) acts on GRB10 [HPRD, PhosphoPoint; PMID 9632636]
KDR (Vascular endothelial growth factor receptor 2) activates GRB10 [HPRD, PhosphoPoint, Wang; PMID 11494124]
KIT (Mast/stem cell growth factor receptor Kit) activates GRB10 [Cui2007, HPRD, Lit-BM-17, NetPath, PhosphoPoint, SPIKE, Wang; PMID 11809791]
MAP2K1 (Dual specificity mitogen-activated protein kinase kinase 1) acts on GRB10 [HPRD, Lit-BM-17, PhosphoPoint; PMID 9553107]
MAP3K14 (Mitogen-activated protein kinase kinase kinase 14) acts on GRB10 [HPRD, NetPath, PhosphoPoint, SPIKE; PMID 12853971]
PDGFRB (Platelet-derived growth factor receptor beta) acts on GRB10 [HPRD, PhosphoPoint; PMID 9006901]
TEC (Tyrosine-protein kinase Tec) acts on GRB10 [dbPTM, iPTMnet; PMID 9753425]
Signalling regulators without a cited paper, each activates GRB10: GAB2, HAT1, KAT7, POFUT1 [Cui2007, Wang]; KITLG, VEGFA [Wang]
AR (Androgen receptor) induces transcription of GRB10 [DoRothEA-A, DoRothEA-reviews, HTRIdb, ReMap, DoRothEA confidence A; PMID 20610535, 24931201]
STAT5A (Signal transducer and activator of transcription 5A) induces transcription of GRB10 [ExTRI, TFactS; PMID 16293640, 23246379]
HIF1A (Hypoxia-inducible factor 1-alpha) regulates transcription of GRB10 [PAZAR, ReMap, DoRothEA confidence B; PMID 21447827]
STAT5B (Signal transducer and activator of transcription 5B) induces transcription of GRB10 [TFactS; PMID 16293640]
TP63 (Tumor protein 63) induces transcription of GRB10 [HTRI, HTRIdb, ReMap, DoRothEA confidence B; PMID 17521434]
hsa-miR-199b-5p targets the mRNA of GRB10 [miRTarBase; PMID 24608802]
hsa-miR-222-3p targets the mRNA of GRB10 [miRTarBase; PMID 26236014]
hsa-miR-5195-3p targets the mRNA of GRB10 [miRTarBase; PMID 33969901]
Phosphorylation at Tyr9 by FYN [HPRD, KEA; PMID 10871840]; SRC [KEA; PMID 10871840]
Phosphorylation at Tyr67 by FYN [HPRD, KEA, PhosphoSite, SIGNOR, phosphoELM; PMID 10871840]; SRC [HPRD, KEA, PhosphoSite, SIGNOR, phosphoELM; PMID 10871840]; TEC [dbPTM; PMID 9753425]
Phosphorylation at Ser92 by MAPK3 [KEA; PMID 15952796]; MAPK1 [HPRD, KEA; PMID 15952796]
Phosphorylation at Ser150 by MTOR [dbPTM; PMID 15952796, 21659604]; MAPK3 [HPRD, KEA, PhosphoNetworks, PhosphoSite, SIGNOR, phosphoELM; PMID 15952796]; MAPK1 [HPRD, KEA, PhosphoNetworks, PhosphoSite, SIGNOR, phosphoELM; PMID 15952796]
Phosphorylation at Thr155 by MTOR [PhosphoSite]
Phosphorylation at Ser360 by MAPK1 [HPRD, KEA; PMID 15952796, 18669648]
Phosphorylation at Ser372 by MAPK1 [HPRD, KEA; PMID 15952796, 18669648]
Phosphorylation at Ser418 by MAPK3 [HPRD, KEA, PhosphoNetworks, PhosphoSite, SIGNOR, dbPTM, phosphoELM; PMID 15952796, 18669648, 20068231, 18220336]; MAPK1 [HPRD, KEA, PhosphoNetworks, PhosphoSite, SIGNOR, dbPTM, phosphoELM; PMID 15952796, 18669648, 20068231, 18220336]
Phosphorylation at Ser428 by MTOR [PhosphoSite]
Phosphorylation at Ser430 by MAPK1 [HPRD, KEA; PMID 15952796, 18669648, 20068231]; MAPK3 [KEA; PMID 15952796]
Phosphorylation at Ser476 by MAPK1 [HPRD, KEA, PhosphoNetworks, PhosphoSite, SIGNOR, phosphoELM; PMID 15952796, 18669648, 20068231]; MTOR [HPRD, PhosphoSite, dbPTM, phosphoELM; PMID 15952796, 21659604]; MAPK3 [HPRD, KEA, PhosphoNetworks, PhosphoSite, SIGNOR, phosphoELM; PMID 15952796]
Binding partners, no direction known: CITED1 [Cui2007, Wang]; GHR [HPRD, Wang; PMID 9632636]; GIGYF1 [HPRD, Lit-BM-17, SPIKE; PMID 12771153, 20878056, 16713569]; GRB10 [DIP, HINT, HuRI, Lit-BM-17, NetPath; PMID 19648926, 12551896, 11809791, 9006901]; ID1 [Cui2007, Wang]; ID2 [Cui2007, Wang]; ID3 [Cui2007, Wang]; MEGF10 [HPRD, SPIKE; PMID 12421765, 17145710]; PIAS2 [Cui2007, Wang]; PTPN6 [Cui2007, Wang]; REPS1 [Cui2007, Wang]; SENP1 [Cui2007, Wang]; SOS1 [Cui2007, Wang]

Intercellular roles and location: intracellular
SIGNOR pathways: Acute Myeloid Leukemia
NetPath pathways: Epidermal growth factor receptor (EGFR); Kit Receptor
SignaLink pathways: Receptor tyrosine kinase